Pathway figure: Mitochondrial proteins, functions and dynamics
Paper: Roles of mitochondria in neuronal development. Geurim Son, et al. BMB Rep. 2018 Nov;51(11):549-556. PMC6283025, F1

Caption: Mitochondrial proteins, functions and dynamics. (A) Major function of mitochondria is energy production through OXPHOS. Glycolysis occurring in the cytosol produce pyruvate, which is necessary to fuel the tricarboxylic acid (TCA) cycle. The pentose phosphate pathway (PPP) is a shunt for glycolysis. Through the PPP, cells acquire required components for other cellular processes including nucleotide synthesis. In mitochondria, beta-oxidation occurs as the other mechanism of converting lipid to generate energy. (B) Most proteins localized in the mitochondria are produced from the nuclear genome (nDNA) and transported into mitochondria. Mitochondria contain its own genome (mitochondrial DNA, mtDNA) and produce 13 proteins comprising oxidative phosphorylation (OXPHOS) complex. (C) Dynamically changing morphology of mitochondria through continuous cycle of fusion and fission.
